Eif3h (MGI:MGI:1915385)
GO-CAM causal activity model. Organism: Mus musculus.

Other statements:
- Eif3h (part of eukaryotic translation initiation factor 3 complex, eIF3m) [PMID 24003236]